Reaction: H+ + 2n NADPH + n Malonyl-CoA + Octanoyl-CoA <-> 2n NADP+ + n+1 Coenzyme A + n CO2 + Long-chain fatty acid (SABIO-RK)